Negative regulation of GDP-mannose biosynthetic process (Mouse)
Organism: Mus musculus
Type: Gene Ontology causal activity model
Gene products: Gmppa, Gmppb

Activities:
1. molecular sensor activity, enabled by Gmppa [sequence orthology: PMID 33755596, PMID 33986552]
   occurs in: cytosol [PMID 33755596, PMID 33986552]
   part of: biological regulation [PMID 33755596]
   small-molecule activator (+): GDP-alpha-D-mannose(2-)
   small-molecule inhibitor (-): GTP(4-)
   directly negatively regulates (-) step 2 (Gmppb mannose-1-phosphate guanylyltransferase (GTP) activity) [sequence orthology: PMID 33755596, PMID 33986552]

2. mannose-1-phosphate guanylyltransferase (GTP) activity, enabled by Gmppb [sequence orthology: PMID 33755596, PMID 35006422]
   alpha-D-mannose 1-phosphate + GTP(4-) => diphosphate(3-) + GDP-alpha-D-mannose(2-) [PMID 33755596, PMID 35006422]
   occurs in: cytosol [PMID 38419795]
   part of: GDP-mannose biosynthetic process [PMID 38419795]

3. biological regulation
   negatively regulates (-) GDP-mannose biosynthetic process [mutant phenotype: PMID 33755596]